# Module M20.24: RNA processing

Organism: Pseudomonas aeruginosa PAO1
Source: Abasy Atlas
Method: natural decomposition of the regulatory network into locally independent modules

Genes:
- bfiS: protein BfiS
- cafA: cytoplasmic axial filament protein

Enriched processes: RNA processing (GO:0006396, q = 3.8e-02)
